Complex: Beta-catenin destruction core complex, APC-AXIN1-GSK3A variant
Organism: Homo sapiens
Complex Portal accession: CPX-107

Phosphorylates cytoplasmic beta-catenin (CTNNB1) by CSNK1A1 and glycogen synthase kinase 3 (GSK3) in the absence of WNT-signalling, thus positively controlling its continuous proteasome-mediated degradation. CSNK1A1 phosphorylates CTNNB1 on Ser-45 and primes successive phosphorylation of Thr-41, Ser-37, and Ser-33 by GSK3. Phosphorylation of CTNNB1 promotes its subsequent ubiquitination which targets the protein for degradation by the proteasome. Without WNT, Axin is also phosphorylated by GSK3, and thereby kept in an active (‘open’) conformation for beta-catenin binding and degradation. Upon WNT stimulation, the ternary WNT-FZ-LRP6 complex is formed and recruits the scaffold protein DVL and the beta-catenin destruction complex. As a result, GSK3 is inhibited, CTNNB1 is not ubiquitinated and accumulates in the nucleus, where it acts as a coactivator for transcription factors of the TCF/LEF family, leading to activation of WNT responsive genes. GSK3A is normally excluded from the nucleus and appears to only accumulate there, and regulate CTNNB1 levels, following activation of calpain in response to calcium levels.

Properties: Axin serves as scaffold of this complex and binds directly to all complex components.

Gene Ontology: protein serine/threonine kinase activity (GO:0004674); proteasome-mediated ubiquitin-dependent protein catabolic process (GO:0043161); beta-catenin destruction complex (GO:0030877); beta-catenin binding (GO:0008013)

Components:
- AXIN1 (Axin-1, UniProt O15169), 1 copy
- APC (Adenomatous polyposis coli protein, UniProt P25054)
- CSNK1A1 (Casein kinase I isoform alpha, UniProt P48729)
- GSK3A (Glycogen synthase kinase-3 alpha, UniProt P49840), 1 copy

EC: 2.7.11.1, 2.7.11.26
Rhea reactions: RHEA:17989, RHEA:46608
PDB structures: 1emu
Evidence: biological system reconstruction evidence based on inference from background scientific knowledge used in manual assertion (ECO:0005547)
References: PMID 23169527, PMID 25200911